UBAC1: innate immunity interactions
Curated in InnateDB. Organism: Homo sapiens.

- EIF4EBP1 physically interacts with UBAC1 (physical interaction). anti tag coimmunoprecipitation, kidney cell line, PMID 17353931